MNXR151431: 1-haloalkane halidohydrolase

Reaction: Halide (MNXM727917) + Primary alcohol (MNXM730356) = 1-haloalkane (MNXM728271) + H2O (WATER)
Not balanced or not checked.
Compounds:
- Halide (MNXM727917; keggC:C00462), H4*, charge 0, SMILES [H][*]([H])([H])[H]
- Primary alcohol (MNXM730356; keggC:C00226), CH3O*, charge 0, SMILES [*]CO
- 1-haloalkane (MNXM728271; chebi:18060), CH2*2, charge 0, SMILES [*]C[*]
- H2O (WATER; mnx:WATER), H2O, charge 0, SMILES [H]O[H]
EC numbers: 3.8.1.5 (haloalkane dehalogenase)

The same reaction in each source database:
- KEGG R02337 (1-haloalkane halidohydrolase): 1-Haloalkane + H2O <=> Primary alcohol + Halide
